A scenario is the conversion of a defined substrate into a defined product. Each reaction list is pooled over the scenarios named above it and their alternative paths, so a single conversion may use only some of its reactions.

Scenarios: Aspartate and PRPP to NAD (4 paths); Tryptophan and PRPP to NAD (2 paths)
  H2O + NAD => AMP + 2 H+ + Nicotinamide ribonucleotide (EC 3.6.1.22, 3.6.1.9)
  ATP + H+ + Nicotinamide ribonucleotide <=> NAD + PPi (EC 2.7.7.1, 2.7.7.18)
  ATP + NAD <=> NADP + ADP + H+ (EC 2.7.1.23)
  O2 + L-Tryptophan => N-Formylkynurenine (EC 1.13.11.11, 1.13.11.52)
  H2O + N-Formylkynurenine => Formate + H+ + L-Kynurenine (EC 3.5.1.9)
  NADPH + O2 + H+ + L-Kynurenine => H2O + NADP + 3-Hydroxy-L-kynurenine (EC 1.14.13.9)
  H2O + 3-Hydroxy-L-kynurenine => L-Alanine + H+ + 3-Hydroxyanthranilate (EC 3.7.1.3)
  O2 + 3-Hydroxyanthranilate => 2-Amino-3-carboxymuconate semialdehyde (EC 1.13.11.6)
  2-Amino-3-carboxymuconate semialdehyde => H2O + H+ + Quinolinate
  CO2 + PPi + Nicotinate ribonucleotide <=> 2 H+ + PRPP + Quinolinate (EC 2.4.2.19)
  H2O + ADPribose => AMP + 2 H+ + ribose-5-phosphate (EC 3.6.1.-, 3.6.1.13, 3.6.1.21)
  ATP + H+ + Nicotinate ribonucleotide <=> PPi + Deamido-NAD (EC 2.7.7.1, 2.7.7.18)
  ATP + NH3 + Deamido-NAD <=> NAD + PPi + AMP + H+ (EC 6.3.1.5, 6.3.5.1)
  H2O + ATP + L-Glutamine + Deamido-NAD <=> NAD + PPi + AMP + L-Glutamate + H+ (EC 6.3.5.1)
  O2 + L-Aspartate => H2O2 + Iminoaspartate (EC 1.4.3.16)
  Glycerone-phosphate + Iminoaspartate => 2 H2O + Phosphate + H+ + Quinolinate (EC 2.5.1.72)
  H2O + Nicotinamide <=> NH3 + Niacin (EC 3.5.1.19, 3.5.1.4)
  Phosphate + N-Ribosylnicotinamide <=> H+ + Nicotinamide + Ribose 1-phosphate (EC 2.4.2.1)
  H2O + Nicotinamide ribonucleotide <=> Phosphate + N-Ribosylnicotinamide (EC 3.1.3.5)
  ATP + N-Ribosylnicotinamide <=> ADP + H+ + Nicotinamide ribonucleotide (EC 2.7.1.22)
  NADPH + H+ + Iminoaspartate => NADP + L-Aspartate (EC 1.4.1.21)
  NADH + H+ + Iminoaspartate => NAD + L-Aspartate (EC 1.4.1.21)

Scenario: NAD to NADP
  H2O + NAD => AMP + 2 H+ + Nicotinamide ribonucleotide (EC 3.6.1.22, 3.6.1.9)
  ATP + H+ + Nicotinamide ribonucleotide <=> NAD + PPi (EC 2.7.7.1, 2.7.7.18)
  ATP + NAD <=> NADP + ADP + H+ (EC 2.7.1.23)
  O2 + L-Tryptophan => N-Formylkynurenine (EC 1.13.11.11, 1.13.11.52)
  H2O + N-Formylkynurenine => Formate + H+ + L-Kynurenine (EC 3.5.1.9)
  NADPH + O2 + H+ + L-Kynurenine => H2O + NADP + 3-Hydroxy-L-kynurenine (EC 1.14.13.9)
  H2O + 3-Hydroxy-L-kynurenine => L-Alanine + H+ + 3-Hydroxyanthranilate (EC 3.7.1.3)
  O2 + 3-Hydroxyanthranilate => 2-Amino-3-carboxymuconate semialdehyde (EC 1.13.11.6)
  2-Amino-3-carboxymuconate semialdehyde => H2O + H+ + Quinolinate
  CO2 + PPi + Nicotinate ribonucleotide <=> 2 H+ + PRPP + Quinolinate (EC 2.4.2.19)
  PPi + Nicotinate ribonucleotide <=> H+ + PRPP + Niacin (EC 2.4.2.11)
  H2O + Nicotinamide <=> NH3 + Niacin (EC 3.5.1.19, 3.5.1.4)
  H2O + ADPribose => AMP + 2 H+ + ribose-5-phosphate (EC 3.6.1.-, 3.6.1.13, 3.6.1.21)
  ATP + H+ + Nicotinate ribonucleotide <=> PPi + Deamido-NAD (EC 2.7.7.1, 2.7.7.18)
  ATP + NH3 + Deamido-NAD <=> NAD + PPi + AMP + H+ (EC 6.3.1.5, 6.3.5.1)
  H2O + ATP + L-Glutamine + Deamido-NAD <=> NAD + PPi + AMP + L-Glutamate + H+ (EC 6.3.5.1)
  O2 + L-Aspartate => H2O2 + Iminoaspartate (EC 1.4.3.16)
  Glycerone-phosphate + Iminoaspartate => 2 H2O + Phosphate + H+ + Quinolinate (EC 2.5.1.72)
  PPi + Nicotinamide ribonucleotide <=> H+ + PRPP + Nicotinamide (EC 2.4.2.12)
  Phosphate + N-Ribosylnicotinamide <=> H+ + Nicotinamide + Ribose 1-phosphate (EC 2.4.2.1)
  H2O + Nicotinamide ribonucleotide <=> Phosphate + N-Ribosylnicotinamide (EC 3.1.3.5)
  ATP + N-Ribosylnicotinamide <=> ADP + H+ + Nicotinamide ribonucleotide (EC 2.7.1.22)
  NADPH + H+ + Iminoaspartate => NADP + L-Aspartate (EC 1.4.1.21)
  NADH + H+ + Iminoaspartate => NAD + L-Aspartate (EC 1.4.1.21)

Scenario: Nicotinamide and PRPP to NAD (4 paths)
  H2O + NAD => AMP + 2 H+ + Nicotinamide ribonucleotide (EC 3.6.1.22, 3.6.1.9)
  ATP + H+ + Nicotinamide ribonucleotide <=> NAD + PPi (EC 2.7.7.1, 2.7.7.18)
  ATP + NAD <=> NADP + ADP + H+ (EC 2.7.1.23)
  O2 + L-Tryptophan => N-Formylkynurenine (EC 1.13.11.11, 1.13.11.52)
  H2O + N-Formylkynurenine => Formate + H+ + L-Kynurenine (EC 3.5.1.9)
  NADPH + O2 + H+ + L-Kynurenine => H2O + NADP + 3-Hydroxy-L-kynurenine (EC 1.14.13.9)
  H2O + 3-Hydroxy-L-kynurenine => L-Alanine + H+ + 3-Hydroxyanthranilate (EC 3.7.1.3)
  O2 + 3-Hydroxyanthranilate => 2-Amino-3-carboxymuconate semialdehyde (EC 1.13.11.6)
  2-Amino-3-carboxymuconate semialdehyde => H2O + H+ + Quinolinate
  H2O + ADPribose => AMP + 2 H+ + ribose-5-phosphate (EC 3.6.1.-, 3.6.1.13, 3.6.1.21)
  PPi + Nicotinate ribonucleotide <=> H+ + PRPP + Niacin (EC 2.4.2.11)
  H2O + Nicotinamide <=> NH3 + Niacin (EC 3.5.1.19, 3.5.1.4)
  ATP + H+ + Nicotinate ribonucleotide <=> PPi + Deamido-NAD (EC 2.7.7.1, 2.7.7.18)
  ATP + NH3 + Deamido-NAD <=> NAD + PPi + AMP + H+ (EC 6.3.1.5, 6.3.5.1)
  H2O + ATP + L-Glutamine + Deamido-NAD <=> NAD + PPi + AMP + L-Glutamate + H+ (EC 6.3.5.1)
  O2 + L-Aspartate => H2O2 + Iminoaspartate (EC 1.4.3.16)
  Glycerone-phosphate + Iminoaspartate => 2 H2O + Phosphate + H+ + Quinolinate (EC 2.5.1.72)
  PPi + Nicotinamide ribonucleotide <=> H+ + PRPP + Nicotinamide (EC 2.4.2.12)
  Phosphate + N-Ribosylnicotinamide <=> H+ + Nicotinamide + Ribose 1-phosphate (EC 2.4.2.1)
  H2O + Nicotinamide ribonucleotide <=> Phosphate + N-Ribosylnicotinamide (EC 3.1.3.5)
  ATP + N-Ribosylnicotinamide <=> ADP + H+ + Nicotinamide ribonucleotide (EC 2.7.1.22)
  NADPH + H+ + Iminoaspartate => NADP + L-Aspartate (EC 1.4.1.21)
  NADH + H+ + Iminoaspartate => NAD + L-Aspartate (EC 1.4.1.21)

Scenario: Nicotinate and PRPP to NAD (2 paths)
  H2O + NAD => AMP + 2 H+ + Nicotinamide ribonucleotide (EC 3.6.1.22, 3.6.1.9)
  ATP + H+ + Nicotinamide ribonucleotide <=> NAD + PPi (EC 2.7.7.1, 2.7.7.18)
  ATP + NAD <=> NADP + ADP + H+ (EC 2.7.1.23)
  O2 + L-Tryptophan => N-Formylkynurenine (EC 1.13.11.11, 1.13.11.52)
  H2O + N-Formylkynurenine => Formate + H+ + L-Kynurenine (EC 3.5.1.9)
  NADPH + O2 + H+ + L-Kynurenine => H2O + NADP + 3-Hydroxy-L-kynurenine (EC 1.14.13.9)
  H2O + 3-Hydroxy-L-kynurenine => L-Alanine + H+ + 3-Hydroxyanthranilate (EC 3.7.1.3)
  O2 + 3-Hydroxyanthranilate => 2-Amino-3-carboxymuconate semialdehyde (EC 1.13.11.6)
  2-Amino-3-carboxymuconate semialdehyde => H2O + H+ + Quinolinate
  H2O + ADPribose => AMP + 2 H+ + ribose-5-phosphate (EC 3.6.1.-, 3.6.1.13, 3.6.1.21)
  PPi + Nicotinate ribonucleotide <=> H+ + PRPP + Niacin (EC 2.4.2.11)
  H2O + Nicotinamide <=> NH3 + Niacin (EC 3.5.1.19, 3.5.1.4)
  ATP + H+ + Nicotinate ribonucleotide <=> PPi + Deamido-NAD (EC 2.7.7.1, 2.7.7.18)
  ATP + NH3 + Deamido-NAD <=> NAD + PPi + AMP + H+ (EC 6.3.1.5, 6.3.5.1)
  H2O + ATP + L-Glutamine + Deamido-NAD <=> NAD + PPi + AMP + L-Glutamate + H+ (EC 6.3.5.1)
  O2 + L-Aspartate => H2O2 + Iminoaspartate (EC 1.4.3.16)
  Glycerone-phosphate + Iminoaspartate => 2 H2O + Phosphate + H+ + Quinolinate (EC 2.5.1.72)
  Phosphate + N-Ribosylnicotinamide <=> H+ + Nicotinamide + Ribose 1-phosphate (EC 2.4.2.1)
  H2O + Nicotinamide ribonucleotide <=> Phosphate + N-Ribosylnicotinamide (EC 3.1.3.5)
  ATP + N-Ribosylnicotinamide <=> ADP + H+ + Nicotinamide ribonucleotide (EC 2.7.1.22)
  NADPH + H+ + Iminoaspartate => NADP + L-Aspartate (EC 1.4.1.21)
  NADH + H+ + Iminoaspartate => NAD + L-Aspartate (EC 1.4.1.21)

Scenario: Ribosylnicotinamide to NAD (3 paths)
  H2O + NAD => AMP + 2 H+ + Nicotinamide ribonucleotide (EC 3.6.1.22, 3.6.1.9)
  ATP + H+ + Nicotinamide ribonucleotide <=> NAD + PPi (EC 2.7.7.1, 2.7.7.18)
  ATP + NAD <=> NADP + ADP + H+ (EC 2.7.1.23)
  O2 + L-Tryptophan => N-Formylkynurenine (EC 1.13.11.11, 1.13.11.52)
  H2O + N-Formylkynurenine => Formate + H+ + L-Kynurenine (EC 3.5.1.9)
  NADPH + O2 + H+ + L-Kynurenine => H2O + NADP + 3-Hydroxy-L-kynurenine (EC 1.14.13.9)
  H2O + 3-Hydroxy-L-kynurenine => L-Alanine + H+ + 3-Hydroxyanthranilate (EC 3.7.1.3)
  O2 + 3-Hydroxyanthranilate => 2-Amino-3-carboxymuconate semialdehyde (EC 1.13.11.6)
  2-Amino-3-carboxymuconate semialdehyde => H2O + H+ + Quinolinate
  CO2 + PPi + Nicotinate ribonucleotide <=> 2 H+ + PRPP + Quinolinate (EC 2.4.2.19)
  PPi + Nicotinate ribonucleotide <=> H+ + PRPP + Niacin (EC 2.4.2.11)
  H2O + Nicotinamide <=> NH3 + Niacin (EC 3.5.1.19, 3.5.1.4)
  H2O + ADPribose => AMP + 2 H+ + ribose-5-phosphate (EC 3.6.1.-, 3.6.1.13, 3.6.1.21)
  ATP + H+ + Nicotinate ribonucleotide <=> PPi + Deamido-NAD (EC 2.7.7.1, 2.7.7.18)
  ATP + NH3 + Deamido-NAD <=> NAD + PPi + AMP + H+ (EC 6.3.1.5, 6.3.5.1)
  H2O + ATP + L-Glutamine + Deamido-NAD <=> NAD + PPi + AMP + L-Glutamate + H+ (EC 6.3.5.1)
  O2 + L-Aspartate => H2O2 + Iminoaspartate (EC 1.4.3.16)
  Glycerone-phosphate + Iminoaspartate => 2 H2O + Phosphate + H+ + Quinolinate (EC 2.5.1.72)
  Phosphate + N-Ribosylnicotinamide <=> H+ + Nicotinamide + Ribose 1-phosphate (EC 2.4.2.1)
  H2O + Nicotinamide ribonucleotide <=> Phosphate + N-Ribosylnicotinamide (EC 3.1.3.5)
  ATP + N-Ribosylnicotinamide <=> ADP + H+ + Nicotinamide ribonucleotide (EC 2.7.1.22)
  NADPH + H+ + Iminoaspartate => NADP + L-Aspartate (EC 1.4.1.21)
  NADH + H+ + Iminoaspartate => NAD + L-Aspartate (EC 1.4.1.21)

Name of this SEED subsystem: NAD and NADP cofactor biosynthesis global